Type: protein
Organism: Homo sapiens

Targets:
[this protein] up-regulates Gluconeogenesis (phenotype) (indirect). PMID 21633182
[this protein] increases the expression of ALDOB by transcriptional regulation (indirect). PMID 8383844
[this protein] increases the expression of Aldolase (protein family) by transcriptional regulation (indirect). PMID 8383844
[this protein] increases the expression of CYP3A4 by transcriptional regulation (indirect). PMID 18004209
[this protein] increases the expression of CYP7A1 by transcriptional regulation (indirect). PMID 8617210

Regulator: DBP
Identifier: Q10586
Protein name: D site-binding protein